KAS III, 3-ketoacyl-acyl carrier protein synthase III (Arabidopsis thaliana)
============================================================

Lipid-related gene in the LIPID MAPS Proteome Database (LMP009720). Gene ID 842561. UniProt P49243.

Synonyms: 3-ketoacyl-acyl carrier protein synthase III; 3-KETOACYL-ACYL CARRIER PROTEIN SYNTHASE III; KAS III; T3P18.20; T3P18_20
Alternate names: 3-ketoacyl-acyl carrier protein synthase III
EC Number: 2.3.1.180
Summary: 3-ketoacyl-acyl carrier protein synthase III (KAS III)
Catalytic Activity: Acetyl-CoA + malonyl-[acyl-carrier-protein] = acetoacetyl-[acyl-carrier-protein] + CoA + CO(2).
Function: Catalyzes the condensation reaction of fatty acid synthesis by the addition to an acyl acceptor of two carbons from malonyl-ACP. KAS III catalyzes the first condensation reaction which initiates fatty acid synthesis and may therefore play a role in governing the total rate of fatty acid production. Possesses both acetoacetyl-ACP synthase and acetyl transacylase activities (By similarity). {ECO:0000250}.
Pathway: Lipid metabolism; fatty acid biosynthesis.
Similarity: Belongs to the FabH family. {ECO:0000305}.
Subcellular Location: Plastid, chloroplast.
KEGG pathways: Fatty acid biosynthesis; Fatty acid metabolism
GO function: 3-oxoacyl-[acyl-carrier-protein] synthase activity (IEA); beta-ketoacyl-acyl-carrier-protein synthase III activity (IEA)
GO process: fatty acid biosynthetic process (IEA)
GO component: chloroplast (IDA); chloroplast stroma (IDA)
Domains: 3-Oxoacyl-[acyl-carrier-protein (ACP)] synthase III; 3-Oxoacyl-[acyl-carrier-protein (ACP)] synthase III C-terminal; 3-oxoacyl-[acyl-carrier-protein] synthase 3; Thiolase-like; Thiolase-like, subgroup